L-Tyrosine <=> Phenol + Dehydroalanine
KEGG reaction R12759

Equation
L-Tyrosine <=> Phenol + Dehydroalanine

Compounds
  L-Tyrosine (C00082, C9H11NO3)
  Phenol (C00146, C6H6O)
  Dehydroalanine (C02218, C3H5NO2)

Substrate-product pairs
  L-Tyrosine / Phenol (RC00364)
  L-Tyrosine / Dehydroalanine (RC01037)

Enzymes
  tyrosine phenol-lyase (EC 4.1.99.2)

Comment
  a part of multi-step reaction
  ec 4.1.99.2 (see R00728, R12759+R08698)
